UDP-N-acetylglucosamine--N-acetylmuramyl-(pentapeptide) pyrophosphoryl-undecaprenol N-acetylglucosamine transferase (murG, PA4412); also called Undecaprenyl-PP-MurNAc-pentapeptide-UDPGlcNAc GlcNAc transferase

Organism: Pseudomonas aeruginosa PAO1
Location: Cell inner membrane; Peripheral membrane protein
General function: Involved in undecaprenyldiphospho-muramoylpentapeptide beta-N-acetylglucosaminyltransferase activity
Specific function: Cell wall formation. Catalyzes the transfer of a GlcNAc subunit on undecaprenyl-pyrophosphoryl-MurNAc-pentapeptide (lipid intermediate I) to form undecaprenyl-pyrophosphoryl-MurNAc- (pentapeptide)GlcNAc (lipid intermediate II)

Reactions:
Undecaprenyl-diphospho-N-acetylmuramoyl-L-alanyl-D-glutamyl-meso-2,6-diaminopimeloyl-D-alanyl-D-alanine + Uridine diphosphate-N-acetylglucosamine => Uridine 5'-diphosphate + Hydrogen ion + lipid II(A)

Metabolites:
GlcNAc-(1->4)-Mur2Ac(oyl-L-Ala-gamma-D-Glu-L-Lys-D-Ala-D-Ala)-diphosphoundecaprenol; Hydrogen ion; lipid II(A); Mur2Ac(oyl-L-Ala-gamma-D-Glu-L-Lys-D-Ala-D-Ala)-diphosphoundecaprenol; MurAc(oyl-L-Ala-D-gamma-Glu-L-Lys-D-Ala-D-Ala)-diphospho-undecaprenol; N-Acetylmuramoyl-L-alanyl-D-glutamyl-L-lysyl-D-alanyl-D-alanine-diphosphoundecaprenyl-N-acetylglucosamine; N-Acetylmuramoyl-L-alanyl-D-glutamyl-meso-2,6-diaminopimelyl-D-alanyl-D-alanine-diphosphoundecaprenol; Undecaprenyl-diphospho-N-acetylmuramoyl-(N-acetylglucosamine)-L-alanyl-D-glutaminyl-meso-2,6-diaminopimeloyl-D-alanyl-D-alanine; Undecaprenyl-diphospho-N-acetylmuramoyl-(N-acetylglucosamine)-L-alanyl-D-glutamyl-meso-2,6-diaminopimeloyl-D-alanyl-D-alanine; Undecaprenyl-diphospho-N-acetylmuramoyl-(N-acetylglucosamine)-L-alanyl-gamma-D-glutamyl-L-lysyl-D-alanyl-D-alanine; Undecaprenyl-diphospho-N-acetylmuramoyl-L-alanyl-D-glutamyl-meso-2,6-diaminopimeloyl-D-alanyl-D-alanine; Uridine 5'-diphosphate; Uridine diphosphate-N-acetylglucosamine

Gene Ontology:
Function: acetylglucosaminyltransferase activity; binding; carbohydrate binding; catalytic activity; transferase activity; transferase activity, transferring glycosyl groups; transferase activity, transferring hexosyl groups; UDP-glycosyltransferase activity; undecaprenyldiphospho-muramoylpentapeptide beta-N-acetylglucosaminyltransferase activity
Process: alcohol metabolic process; amino sugar metabolic process; carbohydrate metabolic process; cellular lipid metabolic process; lipid glycosylation; lipid metabolic process; lipid modification; metabolic process; monosaccharide metabolic process; primary metabolic process; small molecule metabolic process; UDP-N-acetylgalactosamine biosynthetic process; UDP-N-acetylgalactosamine metabolic process